Organism: Actinobacillus succinogenes (strain ATCC 55618 / DSM 22257 / CCUG 43843 / 130Z)

Sub-pathway: GMP from XMP (L-Gln route)
Step 1 of 1: GMP synthase [glutamine-hydrolyzing], gene guaA (Asuc_0896), UniProt A6VMR9, EC 6.3.5.2
  XMP + L-glutamine + ATP + H2O = GMP + L-glutamate + AMP + diphosphate + 2 H(+) [RHEA:11680]
  Evidence for the pathway: by sequence model

Pathway: GMP biosynthesis (purine metabolism) in Actinobacillus succinogenes (strain ATCC 55618 / DSM 22257 / CCUG 43843 / 130Z).
